Illustration of FGF1 signaling in Leydig cell development
Fibroblast Growth Factor 1 Promotes Rat Stem Leydig Cell Development. Lanlan Chen, et al. Front Endocrinol (Lausanne). 2019;10:118. PMC6418010, F10

Illustration of FGF1 signaling in Leydig cell development. FGF1 binds to FGFR1, activating PI3K/AKT pathway, leading to the increase of stem Leydig cell mitosis and the suppression of its differentiation.

Candidate Homo sapiens genes, from OCR of the figure and alias matching: FGF1, FGFR1, AKT1, AKT2, AKT3, PIK3CA, PIK3CB, PIK3CD, PIK3CG, PIK3R3, PIK3R4, PIK3R5, PIK3R6, PIK3R1, PIK3R2
